bacterial/archaeal transporter family protein
KEGG ortholog K08978
Symbol: TC.BAT1

Functional classification
- KEGG Orthology (KO) > Brite Hierarchies > Protein families: signaling and cellular processes > Transporters
- Transporters > Other transporters > Electrochemical potential-driven transporters

Genes in model organisms
- Pseudomonas aeruginosa PAO1: PA5444

Cross-references
- COG: COG2510
- TC: 2.A.7.2
